Organism: Homo sapiens
Source: TRRUST v2
Content: regulatory links found by sentence-based text mining and checked by hand

Targets, direction not stated (1):
- PANK2 (pantothenate kinase 2): PMID 20603201

Transcription factor: FOXN4 (forkhead box N4)
